Relations of Homo sapiens CCDC191 in Comparative Toxicogenomics Database, through Pathway Commons

CCDC191 is affected by 17beta-estradiol [PMID 22574217]; 2-palmitoylglycerol [PMID 37199045]; Resveratrol [PMID 23557933]; aristolochic acid A [PMID 33212167]; benzo[a]pyrene [PMID 20064835]; methylmercury chloride [PMID 28001369]; nickel atom [PMID 25583101]; paracetamol [PMID 26690555, 29067470]; sodium arsenite [PMID 28595984, 34032870, 36209798].